# type II site-specific deoxyribonuclease
EC 3.1.21.4
Class: Hydrolases > Acting on ester bonds > Endodeoxyribonucleases producing 5'-phosphomonoesters
Also called: type II restriction enzyme

## Reaction
- Endonucleolytic cleavage of DNA to give specific double-stranded fragments with terminal 5'-phosphates

## Comment
- This is a large group of enzymes which, together with those now listed as EC 3.1.21.3 (type 1 site-specific deoxyribonuclease) and EC 3.1.21.5.

## Orthologs
- type II restriction enzyme (K01155)
- Enterobacteria phage terminase large subunit (A, K21512)

## History
- EC 3.1.21.4 created 1984 from EC 3.1.23 and EC 3.1.24

## References
- Roberts RJ. Restriction enzymes and their isoschizomers. Nucleic Acids Res 18 Suppl:2331-65 (1990) PMID:2159140
